Organism: Homo sapiens
Source: UniProt keyword, keyword

Members (4):
ABCA4, CNGB3, ELOVL4, PROM1

Category: Stargardt disease